Organism: Xanthomonas oryzae pv. oryzae (strain MAFF 311018)

Sub-pathway: L-leucine from 3-methyl-2-oxobutanoate
Step 1 of 4: 2-isopropylmalate synthase, gene leuA (XOO0861), UniProt Q2P761, EC 2.3.3.13
  3-methyl-2-oxobutanoate + acetyl-CoA + H2O = (2S)-2-isopropylmalate + CoA + H(+) [RHEA:21524]
  Cofactors: Mn(2+)
  Location: Cytoplasm
  Function: Catalyzes the condensation of the acetyl group of acetyl-CoA with 3-methyl-2-oxobutanoate (2-ketoisovalerate) to form 3-carboxy-3-hydroxy-4-methylpentanoate (2-isopropylmalate).
  Evidence for the pathway: by sequence model
Step 2 of 4: 3-isopropylmalate dehydratase large subunit, gene leuC (XOO0857), UniProt Q2P765, EC 4.2.1.33
  (2R,3S)-3-isopropylmalate = (2S)-2-isopropylmalate [RHEA:32287]
  Cofactors: [4Fe-4S] cluster
  Function: Catalyzes the isomerization between 2-isopropylmalate and 3-isopropylmalate, via the formation of 2-isopropylmaleate.
  Evidence for the pathway: by sequence model
Step 2 of 4: 3-isopropylmalate dehydratase small subunit, gene leuD (XOO0858), UniProt Q2P764, EC 4.2.1.33
  (2R,3S)-3-isopropylmalate = (2S)-2-isopropylmalate [RHEA:32287]
  Function: Catalyzes the isomerization between 2-isopropylmalate and 3-isopropylmalate, via the formation of 2-isopropylmaleate.
  Evidence for the pathway: by sequence model
Step 3 of 4: 3-isopropylmalate dehydrogenase, gene leuB (XOO0860), UniProt Q2P762, EC 1.1.1.85
  (2R,3S)-3-isopropylmalate + NAD(+) = 4-methyl-2-oxopentanoate + CO2 + NADH [RHEA:32271]
  Cofactors: Mg(2+), Mn(2+)
  Location: Cytoplasm
  Function: Catalyzes the oxidation of 3-carboxy-2-hydroxy-4-methylpentanoate (3-isopropylmalate) to 3-carboxy-4-methyl-2-oxopentanoate. The product decarboxylates to 4-methyl-2 oxopentanoate.
  Evidence for the pathway: by sequence model

Pathway: L-leucine biosynthesis (amino-acid biosynthesis) in Xanthomonas oryzae pv. oryzae (strain MAFF 311018).
